Ortholog: iron(III) transport system ATP-binding protein
KEGG ortholog K02010
Symbol: afuC, fbpC
EC: 7.2.2.7

Pathways:
- ABC transporters (map02010)

Functional classification:
- KEGG Orthology (KO) > Brite Hierarchies > Protein families: signaling and cellular processes > Transporters
- Enzymes > 7. Translocases > 7.2  Catalysing the translocation of inorganic cations > 7.2.2  Linked to the hydrolysis of a nucleoside triphosphate > 7.2.2.7  ABC-type Fe3+ transporter
- Transporters > ABC transporters, prokaryotic type > Mineral and organic ion transporters > Iron(III) transporter

Genes in model organisms:
- Escherichia coli K-12 MG1655: afuC
- Pseudomonas aeruginosa PAO1: PA3538
- Synechocystis sp. PCC 6803: sll0240, sll1878

Cross-references:
- COG: COG3842
- GO: 0015408
- TC: 3.A.1.10 3.A.1.20

References:
- Wyckoff EE et al. Characterization of ferric and ferrous iron transport systems in Vibrio cholerae. J Bacteriol 188:6515-23 (2006) PMID:16952942 [V.cholerae]
- Katoh H et al. A gene of Synechocystis sp. Strain PCC 6803 encoding a novel iron transporter. J Bacteriol 182:6523-4 (2000) PMID:11053401 [Synechocystis]
- Katoh H et al. Genes essential to iron transport in the cyanobacterium Synechocystis sp. strain PCC 6803. J Bacteriol 183:2779-84 (2001) PMID:11292796 [Synechocystis]
